MNXR137860: 6-iminocyclohexa-2,4-dienone oxidoreductase (dimerizing)

Reaction: 2-aminophenoxazin-3-one (MNXM2601) = 2 6-iminocyclohexa-2,4-dienone (MNXM2793)
Not balanced or not checked.
Compounds:
- 2-aminophenoxazin-3-one (MNXM2601; chebi:17293), C12H8N2O2, charge 0, SMILES NC1=CC2=NC3=CC=CC=C3OC2=CC1=O
- 6-iminocyclohexa-2,4-dienone (MNXM2793; chebi:55409), C6H5NO, charge 0, SMILES N=C1C=CC=CC1=O
EC numbers: 1.10.3.4 (o-aminophenol oxidase)

The same reaction in each source database:
- ModelSEED rxn14105 (6-iminocyclohexa-2,4-dienone oxidoreductase (dimerizing); R08763): 2 1,2-Benzoquinone monoimine = 2 H+ + Isophenoxazine
